References for The Cytolytic Delta Endotoxin (Cyt1/2) Family (TC 1.C.71)

Cohen, S., O. Dym, S. Albeck, E. Ben-Dov, R. Cahan, M. Firer, and A. Zaritsky. (2008). High-resolution crystal structure of activated Cyt2Ba monomer from Bacillus thuringiensis subsp. israelensis. J. Mol. Biol. 380: 820-827.
Manasherob, R., A. Zaritsky, Y. Metzler, E. Ben-Dov, M. Itsko, and I. Fishov. (2003). Compaction of the Escherichia coli nucleoid caused by Cyt1Aa. Microbiology 149: 3553-3564.
Tharad, S., J.L. Toca-Herrera, B. Promdonkoy, and C. Krittanai. (2016). Bacillus thuringiensis Cyt2Aa2 toxin disrupts cell membranes by forming large protein aggregates. Biosci Rep 36:.
Weng, Y.-P., Y.-P. Lin, C.-I. Hsu, and J.-Y. Lin. (2004). Functional domains of a pore-forming cardiotoxic protein, volvatoxin A2. J. Biol. Chem. 279: 6805-6814.